Curated chemical-gene interactions, Comparative Toxicogenomics Database
Organism: Bos taurus

Interactions in context:
- [Glucosamine co-treated with the compound] results in decreased expression of ADAMTS5 mRNA (PMID 17605605)
- [Glucosamine co-treated with the compound] results in decreased expression of MMP3 mRNA (PMID 17605605)
- [Glucosamine co-treated with the compound] results in decreased expression of NOS2 protein (PMID 17605605)
- [Glucosamine co-treated with the compound] results in decreased expression of PTGES protein (PMID 17605605)
- [Glucosamine co-treated with the compound] results in decreased expression of PTGS2 protein (PMID 17605605)

Compound: Chondroitin Sulfates (MeSH D002809)
